MNXR110832: oplophorus-luciferin:oxygen 2-oxidoreductase (decarboxylating)

Reaction: CO2 + hn + coelenteramide = coelenterazine + O2
Not balanced or not checked.
EC numbers: 1.13.12.13 (Oplophorus-luciferin 2-monooxygenase)

The same reaction in each source database:
- KEGG R07128 (oplophorus-luciferin:oxygen 2-oxidoreductase (decarboxylating)): Oplophorus luciferin + Oxygen <=> Oxidized Oplophorus luciferin + hn + CO2
- ModelSEED rxn07184 (Oplophorus-luciferin:oxygen 2-oxidoreductase (decarboxylating); Oplophorus luciferase; Oplophorus-luciferin 2-monooxygenase; R07128): O2 + Oplophorus luciferin = CO2 + Oxidized Oplophorus luciferin + hn
